Pathway figure: Activated TLR4 signal inhibited by neurosteroids
Paper: Endogenous Neurosteroid (3α,5α)3-Hydroxypregnan-20-one Inhibits Toll-like-4 Receptor Activation and Pro-inflammatory Signaling in Macrophages and Brain. Irina Balan, et al. Sci Rep. 2019;9:1220. PMC6362084, F5
Possible Homo sapiens genes, matched automatically to the figure's text: TLR4, HMGB1, MYD88, TRAF6

Caption: Schematic of activated TLR4 signal inhibited by neurosteroids. LPS and GABAAR α2, respectively activate the TLR4 signal in RAW246.7 cells and P rat VTA. Signal activation initiates with LPS-induced TLR4/MD-2 complex formation at the cell surface in RAW246.7 cells and TLR4/GABAAR α2 or TLR4/MyD88 complex formation in the P rat VTA. Complex formation is followed by the intracellular signal, one direction of which is the (MyD88)-dependent pathway that activates TRAF6 and TAK1 and results in the activation (phosphorylation) of the transcription factors NF-κB and CREB. An alternate pathway activates PKA/CREB. Activated (phosphorylated) transcription factors translocate to the nucleus and initiate the production of various proinflammatory mediators, including TNFα. 3α,5α-THP inhibits both the LPS/TLR4/MD-2 and α2/TLR4 complex formation and pregnenolone (Preg) inhibits the LPS/TLR4/MD-2 complex formation and thereby, both inhibit resulting intracellular signaling. The LPS-stimulated TLR4/MD-2 interaction also initiates the ability of LPS to increase HMGB1 expression, and this is also inhibited by 3α,5α-THP and pregnenolone in RAW246.7 cells, apparently through inhibition of the TLR4/MD-2 complex formation. Released HMGB1 can bind TLR4 or/and modulate the production of proinflammatory mediators through NF-κB-dependent or NF-κB-independent signaling pathways (dashed lines),,,.
